One subsystem of rhto, a genome-scale metabolic model of Rhodotorula toruloides: 14 reactions and 15 genes.

1. 5-aminolevulinate synthase, EC 2.3.1.37
   H+ + L-glycine + succinyl-CoA => 5-aminolevulinate + CO2 + CoA  (mitochondrion)
   Genes: RHTO_02047
   Note: Included by getModelFromHomology

2. glutamyl-tRNA synthetase, EC 6.1.1.17
   ATP + L-glutamate + tRNA(Glu) => AMP + diphosphate + Glu-tRNA(Glu)  (cytoplasm)
   Genes: RHTO_03621 or RHTO_04465 or RHTO_08040
   Note: Included by getModelFromHomology

3. glutamyl-tRNA synthetase, EC 6.1.1.17
   ATP + L-glutamate + tRNA(Glu) => AMP + diphosphate + Glu-tRNA(Glu)  (mitochondrion)
   Genes: RHTO_08004
   Note: Included by getModelFromHomology

4. porphobilinogen synthase, EC 4.2.1.24
   2 5-aminolevulinate => H+ + 2 H2O + porphobilinogen  (cytoplasm)
   Genes: RHTO_04450
   Note: Included by getModelFromHomology

5. hydroxymethylbilane synthase, EC 2.5.1.61
   H2O + 4 porphobilinogen => 4 ammonium + preuroporphyrinogen  (cytoplasm)
   Genes: RHTO_08149
   Note: Included by getModelFromHomology

6. uroporphyrinogen-III synthase, EC 4.2.1.75
   preuroporphyrinogen => H2O + uroporphyrinogen III  (cytoplasm)
   Genes: RHTO_03383
   Note: Included by getModelFromHomology

7. uroporphyrinogen decarboxylase (uroporphyrinogen III), EC 4.1.1.37
   4 H+ + uroporphyrinogen III => 4 CO2 + coproporphyrinogen III  (cytoplasm)
   Genes: RHTO_03490
   Note: Included by getModelFromHomology

8. coproporphyrinogen oxidase (O2 required), EC 1.3.3.3
   coproporphyrinogen III + 2 H+ + oxygen => 2 CO2 + 2 H2O + protoporphyrinogen  (cytoplasm)
   Genes: RHTO_03472
   Note: Included by getModelFromHomology

9. uroporphyrinogen methyltransferase, EC 2.1.1.107
   2 S-adenosyl-L-methionine + uroporphyrinogen III => H+ + precorrin-2 + 2 S-adenosyl-L-homocysteine  (cytoplasm)
   Genes: RHTO_07676
   Note: Included by getModelFromHomology

10. sirohydrochlorin dehydrogenase, EC 1.3.1.76, 4.99.1.4
   NAD + precorrin-2 => H+ + NADH + sirohydrochlorin  (cytoplasm)
   Genes: RHTO_01915
   Note: Included by getModelFromHomology

11. sirohydrochlorin ferrochetalase, EC 1.3.1.76, 4.99.1.4
   iron(2+) + sirohydrochlorin => 3 H+ + siroheme  (cytoplasm)
   Genes: RHTO_01915
   Note: Included by getModelFromHomology

12. protoporphyrinogen oxidase, EC 1.3.3.4
   3 oxygen + 2 protoporphyrinogen => 6 H2O + 2 protoporphyrin  (mitochondrion)
   Genes: RHTO_00658
   Note: Included by getModelFromHomology

13. ferrochelatase, EC 4.99.1.1
   iron(2+) + protoporphyrin => ferroheme b + 2 H+  (mitochondrion)
   Genes: RHTO_05995
   Note: Included by getModelFromHomology

14. Heme O synthase, EC 2.5.1.-
   farnesyl diphosphate + ferroheme b + H2O => diphosphate + heme o  (mitochondrion)
   Genes: RHTO_04291
   Note: Included by getModelFromHomology

Subsystem: Porphyrin and chlorophyll metabolism